Pathway: UDP-N-acetyl-alpha-D-glucosamine biosynthesis
Organism: Clostridium botulinum (strain Kyoto / Type A2)

Class: Nucleotide-sugar biosynthesis

Sub-pathway: N-acetyl-alpha-D-glucosamine 1-phosphate from alpha-D-glucosamine 6-phosphate (route II)
Step 2 of 2: Bifunctional protein GlmU, gene glmU (CLM_4037), UniProt C1FNF1, EC 2.7.7.23, 2.3.1.157
  alpha-D-glucosamine 1-phosphate + acetyl-CoA = N-acetyl-alpha-D-glucosamine 1-phosphate + CoA + H(+) [RHEA:13725]
  N-acetyl-alpha-D-glucosamine 1-phosphate + UTP + H(+) = UDP-N-acetyl-alpha-D-glucosamine + diphosphate [RHEA:13509]
  Cofactors: Mg(2+)
  Location: Cytoplasm
  Evidence for the pathway: by sequence model

Sub-pathway: UDP-N-acetyl-alpha-D-glucosamine from N-acetyl-alpha-D-glucosamine 1-phosphate
Step 1 of 1: Bifunctional protein GlmU, gene glmU (CLM_4037), UniProt C1FNF1, EC 2.7.7.23, 2.3.1.157
  alpha-D-glucosamine 1-phosphate + acetyl-CoA = N-acetyl-alpha-D-glucosamine 1-phosphate + CoA + H(+) [RHEA:13725]
  N-acetyl-alpha-D-glucosamine 1-phosphate + UTP + H(+) = UDP-N-acetyl-alpha-D-glucosamine + diphosphate [RHEA:13509]
  Cofactors: Mg(2+)
  Location: Cytoplasm
  Function: Catalyzes the last two sequential reactions in the de novo biosynthetic pathway for UDP-N-acetylglucosamine (UDP-GlcNAc). The C-terminal domain catalyzes the transfer of acetyl group from acetyl coenzyme A to glucosamine-1-phosphate (GlcN-1-P) to produce N-acetylglucosamine-1-phosphate (GlcNAc-1-P), which is converted into UDP-GlcNAc by the transfer of uridine 5-monophosphate (from uridine 5-triphosphate), a reaction catalyzed by the N-terminal domain.
  Evidence for the pathway: by sequence model
